Inhibition of FBXW7 by USP38 to prevent MYC degradation (Human)
Organism: Homo sapiens
Type: Gene Ontology causal activity model
Gene products: FBXW7, GSK3B, MYC, RBX1, USP38

Activities in causal order:
1. protein serine/threonine kinase activity, enabled by GSK3B [direct assay: PMID 15448698]
   input: MYC [PMID 15150404]
   occurs in: cytoplasm [PMID 15448698]
   part of: positive regulation of proteasomal ubiquitin-dependent protein catabolic process [PMID 19364825, PMID 22660580]
   provides input for step 2 (FBXW7 ubiquitin-like ligase-substrate adaptor activity) [direct assay: PMID 15448698]
2. ubiquitin-like ligase-substrate adaptor activity, enabled by FBXW7 [direct assay: PMID 15150404]
   input: MYC [PMID 15150404]
   occurs in: nucleus [PMID 17558397]
   part of: proteasome-mediated ubiquitin-dependent protein catabolic process [PMID 15103331]
   provides input for step 3 (RBX1 ubiquitin protein ligase activity) [direct assay: PMID 15150404]
3. ubiquitin protein ligase activity, enabled by RBX1 [direct assay: PMID 11027288]
   input: MYC [PMID 34102342]
   occurs in: nucleus [PMID 11027288]
   part of: proteasome-mediated ubiquitin-dependent protein catabolic process [PMID 20389280]
   directly negatively regulates (-) step 5 (MYC DNA-binding transcription factor activity, RNA polymerase II-specific) [direct assay: PMID 11027288]
   provides input for step 4 (USP38 cysteine-type deubiquitinase activity) [direct assay: PMID 11027288]
4. cysteine-type deubiquitinase activity, enabled by USP38 [direct assay: PMID 27692986]
   input: MYC [PMID 34102342]
   occurs in: nucleus [PMID 34102342]
   part of: negative regulation of proteasomal ubiquitin-dependent protein catabolic process [PMID 34102342]
   directly positively regulates (+) step 5 (MYC DNA-binding transcription factor activity, RNA polymerase II-specific) [direct assay: PMID 27692986]
5. DNA-binding transcription factor activity, RNA polymerase II-specific, enabled by MYC [direct assay: PMID 10723141, PMID 9924025]
   occurs in: nucleus [PMID 11793365]
   part of: G1/S transition of mitotic cell cycle [PMID 25438055]